Caption: Major ER transmembrane proteins mainly include IRE1, PERK and ATF6. Under normal physiological conditions, they are all bound to Bip / GRP78 to form a stable complex. Under various acute pathological stimuli such as hypoxia, the reduction of ATP, nutrient deficiency, and an increase in ROS, tubular cells often undergo ERS. The three ER transmembrane proteins disassociate with Bip to collectively execute the UPR. The UPR pathway consists of the adaptive UPR pathway which could maintain cell function and the apoptotic pathway which could cause cell death. ER endoplasmic reticulum, ERS endoplasmic reticulum stress, IRE1 inositol-requiring protein 1, PERK protein kinase RNA-like ER kinase, ATF6 activating transcription factor 6, UPR unfolded protein response.
Paper: The pathological role of damaged organelles in renal tubular epithelial cells in the progression of acute kidney injury. Zixian Li, et al. Cell Death Discov. 2022;8:239. PMC9061711, F3
Pathway figure: ERS after AKI
